Regulator: TRIM38 (tripartite motif containing 38)
Species: Homo sapiens
Database: CollecTRI2
Regulator class: transcription cofactor
Content: signed links from curated resources and from text mining of abstracts (ExTRI2); counts in brackets are statements of an increase or a decrease

Repressed targets (12):
- TAB2 (TGF-beta activated kinase 1 (MAP3K7) binding protein 2): ExTRI2; PMID 24434549
- NFATC1 (nuclear factor of activated T cells 1): ExTRI2; PMID 29753717
- OSCAR (osteoclast associated Ig-like receptor): ExTRI2; PMID 29753717
- RELA (RELA proto-oncogene, NF-kB subunit): ExTRI2; PMID 37566200
- IFNB1 (interferon beta 1): ExTRI2 (0 up, 2 down); PMID 22539786
- TNF (tumor necrosis factor): ExTRI2; PMID 26392463
- IL6 (interleukin 6): ExTRI2; PMID 26392463
- IL1B (interleukin 1 beta): ExTRI2; PMID 26392463
- SLC2A1 (solute carrier family 2 member 1): ExTRI2; PMID 34906161
- TRAF6 (TNF receptor associated factor 6): ExTRI2; PMID 22323536
- TICAM1 (TIR domain containing adaptor molecule 1): ExTRI2; PMID 23056470
- AZI2 (5-azacytidine induced 2): ExTRI2; PMID 22539786
